Platelet Activating Factor
organism not stated, Comparative Toxicogenomics Database, MeSH D010972

Platelet Activating Factor results in increased expression of:
- PTGS2 (PMID 15020195)

Interactions in context:
- boldine methine inhibits the reaction [AGT protein modified form results in increased secretion of Platelet Activating Factor] (PMID 15944212)

Effects on cell and tissue processes:
- Platelet Activating Factor results in increased neutrophil activation, in Neutrophils (PMID 12428428)
